Lypla1 (MGI:MGI:1344588)
GO-CAM causal activity model. Organism: Mus musculus.

Annotated activities:
- Lypla1 acts causally upstream of or within negative regulation of Golgi to plasma membrane protein transport [mutant phenotype: PMID 22399288]
- Lypla1 has palmitoyl-(protein) hydrolase activity [sequence orthology: PMID 22399288]
Other statements:
- Lypla1 (located in cytosol) [direct assay: PMID 22399288]
- Lypla1 (located in mitochondrion (part of brain)) [high throughput direct assay: PMID 14651853]
- Lypla1 (located in mitochondrion (part of heart)) [high throughput direct assay: PMID 14651853]
- Lypla1 (located in mitochondrion (part of liver)) [high throughput direct assay: PMID 14651853]
- Lypla1 (located in mitochondrion (part of metanephros)) [high throughput direct assay: PMID 14651853]